Curated chemical-gene interactions, Comparative Toxicogenomics Database
Organism: Homo sapiens

The compound results in increased expression of protein:
- CDKN1A (PMID 32179165)

Effects on cell and tissue processes:
- the compound results in decreased cell population proliferation, in Caco-2 Cells (PMID 32179165)
- the compound results in decreased cell population proliferation, in HCT116 Cells (PMID 32179165)
- [the compound results in decreased cell population proliferation] which results in decreased G0 to G1 transition, in HCT116 Cells (PMID 32179165)
- [the compound results in decreased cell population proliferation] which results in increased mitotic S phase, in HCT116 Cells (PMID 32179165)
- [the compound results in increased negative regulation of mitotic cell cycle] which results in increased G2/M transition of mitotic cell cycle, in Caco-2 Cells (PMID 32179165)
- the compound results in increased negative regulation of mitotic cell cycle, in Caco-2 Cells (PMID 32179165)

Compound: isourolithin A (MeSH C000621704)
